Data on one enzyme class from the literature (BRENDA)
Reaction: Chlordecone alcohol + NADP+ = Chlordecone + NADPH + H+
Substrates and products in Meriones unguiculatus: 1,1alpha,3,3beta,4,5,5,5alpha,5beta,6-decachlorooctahydro-1,3,4-metheno-2H-cyclobuta[cd]pentalen-2-one + NADPH -> chlordecone alcohol + NADP+ (organochlorine pesticide, trivial names: chlordecone or kepone) [Molowa 1986a]; 1,1alpha,3,3beta,4,5,5,5alpha,5beta,6-decachlorooctahydro-1,3,4-metheno-2H-cyclobuta[cd]pentalen-2-one + NADPH -> chlordecone alcohol + NADP+ [Molowa 1986b]
Cofactors in Meriones unguiculatus: NADPH [Molowa 1986a, Molowa 1986b]
Inhibitors (-) in Meriones unguiculatus: Ethacrynic acid [Molowa 1986a, Molowa 1986b]; indomethacin [Molowa 1986a, Molowa 1986b]; not inhibited by phenobarbital [Molowa 1986a, Molowa 1986b]; p-chloromercuribenzoate (strong inhibition) [Molowa 1986a]; quercetin (weak inhibition) [Molowa 1986a]; Cu2+ (slight inhibition) [Molowa 1986b]; Hg2+ (slight inhibition) [Molowa 1986b]; p-chloromercuribenzoate [Molowa 1986b]; quercetin [Molowa 1986b]
KM in Meriones unguiculatus: 0.0026 mM for Chlordecone [Molowa 1986a]; 0.005 mM for NADPH [Molowa 1986a]; 0.003 mM for Chlordecone [Molowa 1986b]
Localisation in Meriones unguiculatus: cytoplasm [Molowa 1986a, Molowa 1986b]
Source tissue in Meriones unguiculatus: brain [Molowa 1986a]; heart [Molowa 1986a]; intestine [Molowa 1986a]; kidney [Molowa 1986a]; liver [Molowa 1986a, Molowa 1986b]; lung [Molowa 1986a]; found in all tissues, highest activity in liver, intestine and kidney [Molowa 1986a]; spleen [Molowa 1986a]
pH optimum in Meriones unguiculatus: 6.5 [Molowa 1986a]
Substrates and products in Homo sapiens: 1,1alpha,3,3beta,4,5,5,5alpha,5beta,6-decachlorooctahydro-1,3,4-metheno-2H-cyclobuta[cd]pentalen-2-one + NADPH -> chlordecone alcohol + NADP+ (organochlorine pesticide, trivial names: chlordecone or kepone) [Molowa 1986a]; 1,1alpha,3,3beta,4,5,5,5alpha,5beta,6-decachlorooctahydro-1,3,4-metheno-2H-cyclobuta[cd]pentalen-2-one + NADPH -> chlordecone alcohol + NADP+ [Molowa 1986b]
Cofactors in Homo sapiens: NADPH [Molowa 1986a, Molowa 1986b]; no activity with NADH [Molowa 1986b]
Inhibitors (-) in Homo sapiens: Ethacrynic acid [Molowa 1986a, Molowa 1986b]; indomethacin [Molowa 1986a, Molowa 1986b]; not inhibited by phenobarbital [Molowa 1986a, Molowa 1986b]; p-chloromercuribenzoate [Molowa 1986a, Molowa 1986b]; quercetin [Molowa 1986a, Molowa 1986b]; Cu2+ (slight inhibition) [Molowa 1986b]; Hg2+ (slight inhibition) [Molowa 1986b]
KM in Homo sapiens: 0.003 mM for Chlordecone [Molowa 1986b]
Specific activity in Homo sapiens: 0.008 µmol/min/mg [Molowa 1986b]
Localisation in Homo sapiens: cytoplasm [Molowa 1986a, Molowa 1986b]
Source tissue in Homo sapiens: liver [Molowa 1986a, Molowa 1986b]
pH optimum in Homo sapiens: 7.5 (2 optima: pH 7.5 and 9.0) [Molowa 1986b]; 9 (2 optima: pH 7.5 and 9.0) [Molowa 1986b]
Storage in Homo sapiens: -70°C, 50% glycerol [Molowa 1986b]
Cloning in Homo sapiens: expressed in Escherichia coli [Winters 1990]; gene is located on chromosome 10 at 10p14-p15 [Khanna 1995]
Substrates and products in Oryctolagus cuniculus: 1,1alpha,3,3beta,4,5,5,5alpha,5beta,6-decachlorooctahydro-1,3,4-metheno-2H-cyclobuta[cd]pentalen-2-one + NADPH -> chlordecone alcohol + NADP+ (organochlorine pesticide, trivial names: chlordecone or kepone) [Molowa 1986a]; 1,1alpha,3,3beta,4,5,5,5alpha,5beta,6-decachlorooctahydro-1,3,4-metheno-2H-cyclobuta[cd]pentalen-2-one + NADPH -> chlordecone alcohol + NADP+ [Molowa 1986b]
Cofactors in Oryctolagus cuniculus: NADPH [Molowa 1986a, Molowa 1986b]
Localisation in Oryctolagus cuniculus: cytoplasm [Molowa 1986a, Molowa 1986b]
Source tissue in Oryctolagus cuniculus: liver [Molowa 1986a, Molowa 1986b]

Enzyme: EC 1.1.1.225: chlordecone reductase.
Class: Oxidoreductases > Acting on the CH-OH group of donors > With NAD+ or NADP+ as acceptor
Synonyms: CDR, reductase, chlordecone
Protein in Meriones unguiculatus: studied in [Molowa 1986a, Molowa 1986b]
Protein in Homo sapiens: studied in [Molowa 1986a, Winters 1990, Molowa 1986b, Khanna 1995]
Protein in Oryctolagus cuniculus: studied in [Molowa 1986a, Molowa 1986b]
Protein in no activity in Cavia porcellus: studied in [Molowa 1986a]
Protein in no activity in Mesocricetus auratus / no activity in Mus musculus / no activity in Rattus norvegicus: studied in [Molowa 1986a, Molowa 1986b]

References:
[Molowa 1986a] Molowa, D.T.; Wrighton, S.A.; Blanke, R.V.; Guzelian, P.S. Characterization of a unique aldo-keto reductase responsible for the reduction of chlordecone in the liver of the gerbil and man (1986), J. Toxicol. Environ. Health, 17, 375-384.
[Winters 1990] Winters, C.J.; Molowa, D.T.; Guzelian, P.S. Isolation and characterization of cloned cDNAs encoding human liver chlordecone reductase (1990), Biochemistry, 29, 1080-1087.
[Molowa 1986b] Molowa, D.T.; Shayne, A.G.; Guzelian, P.S. Purification and characterization of chlordecone reductase from human liver (1986), J. Biol. Chem., 261, 12624-12627.
[Khanna 1995] Khanna, M.; Qin, I.; Belkin, S.; Sparkes, R.S.; Cheng, K.C. Localization of multiple human dihydrodiol dehydrogenase (DDH1 and DDH2) and chlordecone reductase (CHDR) genes in chromosome 10 by the polymerase chain reaction and fluorescence in situ hybridization (1995), Genomics, 25, 588-590.